2,4,5,2',5'-pentachlorobiphenyl
Pusa sibirica, Comparative Toxicogenomics Database, MeSH C009828

2,4,5,2',5'-pentachlorobiphenyl results in increased activity of protein:
- NR1I3 (PMID 19746742)
